benserazide, levodopa drug combination
Homo sapiens, Comparative Toxicogenomics Database, MeSH C005177

Benserazide, levodopa drug combination results in decreased expression of protein:
- DDC (PMID 2760634)
